3,4,5,3',4',5'-hexahydroxydiphenate (cpd25516) in ModelSEED biochemistry

formula C14H8O10, charge -2, mass 338.0; SMILES O=C([O-])c1cc(O)c(O)c(O)c1-c1c(C(=O)[O-])cc(O)c(O)c1O; InChIKey MFTSECOLKFLUSD-UHFFFAOYSA-L

Synonyms: 3,4,5,3',4',5'-hexahydroxydiphenic acid; HHDP; hexahydroxydiphenic acid; hexahydroxydiphenoyl acid

MetaCyc CPD-17774, CPD-8976

Formed in:
- 4 H2O + Pedunculagin <=> D-Glucose + 3 H+ + 2 3,4,5,3',4',5'-hexahydroxydiphenate (rxn47832)
Consumed in:
- 3,4,5,3',4',5'-hexahydroxydiphenate <=> 2 H2O + Ellagic acid (rxn46023)